indole-3-acetate degradation II

Organisms with evidence: Pseudomonas putida
Source: MetaCyc
The source copy stores no step order; order and directions below are inferred from shared metabolites.

Identifier: PWY-8087
Synonyms: indole-3-acetic acid degradation II
Pathway class: Indole-3-acetate Degradation
Expected taxonomic range: Bacteria

Steps:
1. (indol-3-yl)acetate + oxygen + NADH + H+ => (2-hydroxy-1H-indol-3-yl)acetate + H2O + NAD+ (EC 1.14.13.235; RXN-14711)
   enzyme: indole-3-acetate monooxygenase [Pseudomonas putida], encoded by iacA (E6B08_12580); cofactors: FAD
2. (2-hydroxy-1H-indol-3-yl)acetate + oxygen + NADH + H+ => 2-(3-hydroxy-2-oxo-1H-indol-3-yl)acetate + H2O + NAD+ (EC 1.14.13.-; RXN-3941)
   enzyme: 2-hydroxy-indole-3-acetate 3-monooxygenase [Pseudomonas putida], encoded by iacE (B0FXI4), iacB
3. 2-(3-hydroxy-2-oxo-1H-indol-3-yl)acetate + a reduced unknown electron carrier => 3-hydroxyindolin-2-one + acetate + an oxidized unknown electron carrier (RXN-3942)
   no enzyme is linked to this step in the database
4. 3-hydroxyindolin-2-one + an oxidized unknown electron carrier => isatin + a reduced unknown electron carrier (EC 1.1.-.-; RXN-3943)
   enzyme: isatine reductase, gene not recorded
5. isatin + H2O => H+ + isatinate (EC 3.5.2.20; RXN-3944)
   enzyme: isatine amidohydrolase, gene not recorded
6. isatinate + H+ => O-aminobenzaldehyde + CO2 (EC 4.1.1.7; RXN-3945)
   no enzyme is linked to this step in the database
7. O-aminobenzaldehyde + oxygen + NADPH => anthranilate + NADP+ + H2O (EC 1.14.13.-; RXN-15191)
   no enzyme is linked to this step in the database

Genes (3): iacA, iacE, iacB
